Relations of Homo sapiens IFITM10 in Comparative Toxicogenomics Database, through Pathway Commons
Pathway Commons computed the links between genes from records about chemicals. Many just mean that two genes share a chemical or a treatment in the cited papers.

IFITM10 has its expression controlled by EGF [PMID 24758408].
IFITM10 is affected by 17beta-estradiol [PMID 24758408, 25321415, 31614463]; 2,2',5,5'-tetrachlorobiphenyl [PMID 36804509]; Copper [PMID 20971185]; N(alpha)-methyl-L-tryptophan [PMID 31054353]; T-2 toxin [PMID 31863870]; acrylamide [PMID 32763439]; all-trans-retinoic acid [PMID 33167477]; aristolochic acid A [PMID 33212167]; bisphenol A [PMID 31601247]; calcitriol [PMID 26485663]; doxorubicin [PMID 29803840]; hydrogen peroxide [PMID 32949572]; potassium chromate [PMID 22714537]; sodium arsenite [PMID 29301061, 32844245, 34032870]; sunitinib [PMID 31533062]; urethane [PMID 28818685].